Pathway: NAD(+) biosynthesis
Organism: Methanocaldococcus jannaschii (strain ATCC 43067 / DSM 2661 / JAL-1 / JCM 10045 / NBRC 100440) (Methanococcus jannaschii)

Class: Cofactor biosynthesis

Sub-pathway: NAD(+) from deamido-NAD(+) (ammonia route)
Step 1 of 1: NH(3)-dependent NAD(+) synthetase, gene nadE (MJ1352), UniProt Q58747, EC 6.3.1.5
  deamido-NAD(+) + NH4(+) + ATP = AMP + diphosphate + NAD(+) + H(+) [RHEA:21188]
  Function: Catalyzes the ATP-dependent amidation of deamido-NAD to form NAD. Uses ammonia as a nitrogen source.
  Evidence for the pathway: by sequence model

Sub-pathway: NAD(+) from nicotinamide D-ribonucleotide
Step 1 of 1: Nicotinamide-nucleotide adenylyltransferase, gene MJ0541, UniProt Q57961, EC 2.7.7.1
  beta-nicotinamide D-ribonucleotide + ATP + H(+) => diphosphate + NAD(+) [RHEA:21360] PMID:19403820
  Location: Cytoplasm
  Function: Catalyzes the formation of NAD(+) from nicotinamide mononucleotide (NMN) and ATP.

Sub-pathway: iminoaspartate from L-aspartate (dehydrogenase route)
Step 1 of 1: L-aspartate dehydrogenase, gene nadX (MJ0915), UniProt Q58325, EC 1.4.1.21
  L-aspartate + NADP(+) + H2O = oxaloacetate + NH4(+) + NADPH + H(+) [RHEA:11784]
  L-aspartate + NAD(+) + H2O = oxaloacetate + NH4(+) + NADH + H(+) [RHEA:11788]
  Evidence for the pathway: by sequence model

Sub-pathway: quinolinate from iminoaspartate
Step 1 of 1: Quinolinate synthase, gene nadA (MJ0407), UniProt Q57850, EC 2.5.1.72
  iminosuccinate + dihydroxyacetone phosphate => quinolinate + phosphate + 2 H2O + H(+) [RHEA:25888]
  Cofactors: [4Fe-4S] cluster
  Location: Cytoplasm
  Function: Catalyzes the condensation of iminoaspartate with dihydroxyacetone phosphate to form quinolinate.
  Evidence for the pathway: by sequence model

Sub-pathway: nicotinate D-ribonucleotide from quinolinate
Step 1 of 1: Probable nicotinate-nucleotide pyrophosphorylase [carboxylating], gene nadC (MJ0493), UniProt Q57916, EC 2.4.2.19
  nicotinate beta-D-ribonucleotide + CO2 + diphosphate = quinolinate + 5-phospho-alpha-D-ribose 1-diphosphate + 2 H(+) [RHEA:12733]
  Function: Involved in the catabolism of quinolinic acid (QA).
